# nucleoside oxidase (H2O2-forming)
EC 1.1.3.39
Class: Oxidoreductases > Acting on the CH-OH group of donors > With oxygen as acceptor
Systematic name: nucleoside:oxygen 5'-oxidoreductase (H2O2-forming)

Reaction
- adenosine + 2 O2 + H2O = 9-riburonosyladenine + 2 H2O2 (overall reaction)
- (1a) adenosine + O2 = 5'-dehydroadenosine + H2O2
- (1b) 5'-dehydroadenosine + O2 + H2O = 9-riburonosyladenine + H2O2

Reactions in KEGG
- Adenosine + 2 Oxygen + H2O <=> 9-Riburonosyladenine + 2 Hydrogen peroxide (R05695)
- Adenosine + Oxygen <=> 5'-Dehydroadenosine + Hydrogen peroxide (R05696)
- 5'-Dehydroadenosine + Oxygen + H2O <=> 9-Riburonosyladenine + Hydrogen peroxide (R05697)

Substrates
- adenosine; O2; H2O; 5'-dehydroadenosine

Products
- 9-riburonosyladenine; H2O2; 5'-dehydroadenosine

Comment
- A heme-containing flavoprotein (FAD). Other purine and pyrimidine nucleosides (as well as 2'-deoxyribonucleosides and arabinosides) are substrates, but ribose and nucleotides are not substrates. The overall reaction takes place in two separate steps, with the 5'-dehydro nucleoside being released from the enzyme to serve as substrate for the second reaction. This enzyme differs from EC 1.1.3.28, nucleoside oxidase, as it produces hydrogen peroxide rather than water.

History
- EC 1.1.3.39 created 2001

References
- Koga S et al. Nucleoside Oxidase, a Hydrogen Peroxide-Forming Oxidase, from Flavobacterium meningosepticum. Appl Environ Microbiol 63:4282-4286 (1997) PMID:16535726
